Kynurenine
Rattus norvegicus, Comparative Toxicogenomics Database, MeSH D007737

Interactions in context:
- [KMO protein results in increased hydroxylation of Kynurenine] which results in increased chemical synthesis of 3-hydroxykynurenine (PMID 32243540)

Effects on cell and tissue processes:
- [colistinmethanesulfonic acid affects amino acid biosynthetic process] which affects the abundance of Kynurenine, in Liver (PMID 35189178)
- [colistinmethanesulfonic acid affects amino acid biosynthetic process] which results in increased abundance of Kynurenine, in Kidney (PMID 35189178)
- [Amiodarone affects amino acid metabolic process] which results in decreased abundance of Kynurenine, in Liver (PMID 32084307)
- [Indomethacin affects amino acid metabolic process] which results in decreased abundance of Kynurenine analog, in Serum (PMID 36868495)
- [Caffeine affects regulation of metabolic process] which results in decreased abundance of Kynurenine, in Serum (PMID 31568846)
